Type: complex
Organism: Homo sapiens

Curated causal relations that act on it:
DIS3L (DIS3-like exonuclease 1) is a component of [this complex].
  Evidence (PMID 24189234; in vitro): The RNA exosome is an evolutionarily conserved multi-protein complex involved in the 3' degradation of a variety of RNA transcripts. In the nucleus, the exosome participates in the maturation of structured RNAs, in the surveillance of pre-mRNAs and in the decay of a variety of noncoding transcripts. In the cytoplasm, the exosome degrades mRNAs in constitutive and regulated turnover pathways. The eukaryotic exosome, however, is composed of nine different subunits that are still somewhat related in sequence to the archaeal Rrp41-like subunits (Rrp41, Rrp46 and Mtr3), the archaeal Rrp42-like subunits (Rrp45, Rrp43 and Rrp42) and the cap proteins (Rrp4, Csl4 and Rrp40).

EXOSC1 (Exosome complex component CSL4) is a component of [this complex].
  Evidence (PMID 24189234; in vitro): The RNA exosome is an evolutionarily conserved multi-protein complex involved in the 3' degradation of a variety of RNA transcripts. In the nucleus, the exosome participates in the maturation of structured RNAs, in the surveillance of pre-mRNAs and in the decay of a variety of noncoding transcripts. In the cytoplasm, the exosome degrades mRNAs in constitutive and regulated turnover pathways. The eukaryotic exosome, however, is composed of nine different subunits that are still somewhat related in sequence to the archaeal Rrp41-like subunits (Rrp41, Rrp46 and Mtr3), the archaeal Rrp42-like subunits (Rrp45, Rrp43 and Rrp42) and the cap proteins (Rrp4, Csl4 and Rrp40).

EXOSC10 (Exosome complex component 10) is a component of [this complex].
  Evidence (PMID 24189234; in vitro): The RNA exosome is an evolutionarily conserved multi-protein complex involved in the 3' degradation of a variety of RNA transcripts. In the nucleus, the exosome participates in the maturation of structured RNAs, in the surveillance of pre-mRNAs and in the decay of a variety of noncoding transcripts. In the cytoplasm, the exosome degrades mRNAs in constitutive and regulated turnover pathways. The eukaryotic exosome, however, is composed of nine different subunits that are still somewhat related in sequence to the archaeal Rrp41-like subunits (Rrp41, Rrp46 and Mtr3), the archaeal Rrp42-like subunits (Rrp45, Rrp43 and Rrp42) and the cap proteins (Rrp4, Csl4 and Rrp40).

EXOSC2 (Exosome complex component RRP4) is a component of [this complex].
  Evidence (PMID 24189234; in vitro): The RNA exosome is an evolutionarily conserved multi-protein complex involved in the 3' degradation of a variety of RNA transcripts. In the nucleus, the exosome participates in the maturation of structured RNAs, in the surveillance of pre-mRNAs and in the decay of a variety of noncoding transcripts. In the cytoplasm, the exosome degrades mRNAs in constitutive and regulated turnover pathways. The eukaryotic exosome, however, is composed of nine different subunits that are still somewhat related in sequence to the archaeal Rrp41-like subunits (Rrp41, Rrp46 and Mtr3), the archaeal Rrp42-like subunits (Rrp45, Rrp43 and Rrp42) and the cap proteins (Rrp4, Csl4 and Rrp40).

EXOSC3 (Exosome complex component RRP40) is a component of [this complex].
  Evidence (PMID 24189234; in vitro): The RNA exosome is an evolutionarily conserved multi-protein complex involved in the 3' degradation of a variety of RNA transcripts. In the nucleus, the exosome participates in the maturation of structured RNAs, in the surveillance of pre-mRNAs and in the decay of a variety of noncoding transcripts. In the cytoplasm, the exosome degrades mRNAs in constitutive and regulated turnover pathways. The eukaryotic exosome, however, is composed of nine different subunits that are still somewhat related in sequence to the archaeal Rrp41-like subunits (Rrp41, Rrp46 and Mtr3), the archaeal Rrp42-like subunits (Rrp45, Rrp43 and Rrp42) and the cap proteins (Rrp4, Csl4 and Rrp40).

EXOSC4 (Exosome complex component RRP41) is a component of [this complex].
  Evidence (PMID 24189234; in vitro): The RNA exosome is an evolutionarily conserved multi-protein complex involved in the 3' degradation of a variety of RNA transcripts. In the nucleus, the exosome participates in the maturation of structured RNAs, in the surveillance of pre-mRNAs and in the decay of a variety of noncoding transcripts. In the cytoplasm, the exosome degrades mRNAs in constitutive and regulated turnover pathways. The eukaryotic exosome, however, is composed of nine different subunits that are still somewhat related in sequence to the archaeal Rrp41-like subunits (Rrp41, Rrp46 and Mtr3), the archaeal Rrp42-like subunits (Rrp45, Rrp43 and Rrp42) and the cap proteins (Rrp4, Csl4 and Rrp40).

EXOSC5 (Exosome complex component RRP46) is a component of [this complex].
  Evidence (PMID 24189234; in vitro): The RNA exosome is an evolutionarily conserved multi-protein complex involved in the 3' degradation of a variety of RNA transcripts. In the nucleus, the exosome participates in the maturation of structured RNAs, in the surveillance of pre-mRNAs and in the decay of a variety of noncoding transcripts. In the cytoplasm, the exosome degrades mRNAs in constitutive and regulated turnover pathways. The eukaryotic exosome, however, is composed of nine different subunits that are still somewhat related in sequence to the archaeal Rrp41-like subunits (Rrp41, Rrp46 and Mtr3), the archaeal Rrp42-like subunits (Rrp45, Rrp43 and Rrp42) and the cap proteins (Rrp4, Csl4 and Rrp40).

EXOSC6 (Exosome complex component MTR3) is a component of [this complex].
  Evidence (PMID 24189234; in vitro): The RNA exosome is an evolutionarily conserved multi-protein complex involved in the 3' degradation of a variety of RNA transcripts. In the nucleus, the exosome participates in the maturation of structured RNAs, in the surveillance of pre-mRNAs and in the decay of a variety of noncoding transcripts. In the cytoplasm, the exosome degrades mRNAs in constitutive and regulated turnover pathways. The eukaryotic exosome, however, is composed of nine different subunits that are still somewhat related in sequence to the archaeal Rrp41-like subunits (Rrp41, Rrp46 and Mtr3), the archaeal Rrp42-like subunits (Rrp45, Rrp43 and Rrp42) and the cap proteins (Rrp4, Csl4 and Rrp40).

EXOSC7 (Exosome complex component RRP42) is a component of [this complex].
  Evidence (PMID 24189234; in vitro): The RNA exosome is an evolutionarily conserved multi-protein complex involved in the 3' degradation of a variety of RNA transcripts. In the nucleus, the exosome participates in the maturation of structured RNAs, in the surveillance of pre-mRNAs and in the decay of a variety of noncoding transcripts. In the cytoplasm, the exosome degrades mRNAs in constitutive and regulated turnover pathways. The eukaryotic exosome, however, is composed of nine different subunits that are still somewhat related in sequence to the archaeal Rrp41-like subunits (Rrp41, Rrp46 and Mtr3), the archaeal Rrp42-like subunits (Rrp45, Rrp43 and Rrp42) and the cap proteins (Rrp4, Csl4 and Rrp40).

EXOSC8 (Exosome complex component RRP43) is a component of [this complex].
  Evidence (PMID 24189234; in vitro): The RNA exosome is an evolutionarily conserved multi-protein complex involved in the 3' degradation of a variety of RNA transcripts. In the nucleus, the exosome participates in the maturation of structured RNAs, in the surveillance of pre-mRNAs and in the decay of a variety of noncoding transcripts. In the cytoplasm, the exosome degrades mRNAs in constitutive and regulated turnover pathways. The eukaryotic exosome, however, is composed of nine different subunits that are still somewhat related in sequence to the archaeal Rrp41-like subunits (Rrp41, Rrp46 and Mtr3), the archaeal Rrp42-like subunits (Rrp45, Rrp43 and Rrp42) and the cap proteins (Rrp4, Csl4 and Rrp40).

EXOSC9 (Exosome complex component RRP45) is a component of [this complex].
  Evidence (PMID 24189234; in vitro): The RNA exosome is an evolutionarily conserved multi-protein complex involved in the 3' degradation of a variety of RNA transcripts. In the nucleus, the exosome participates in the maturation of structured RNAs, in the surveillance of pre-mRNAs and in the decay of a variety of noncoding transcripts. In the cytoplasm, the exosome degrades mRNAs in constitutive and regulated turnover pathways. The eukaryotic exosome, however, is composed of nine different subunits that are still somewhat related in sequence to the archaeal Rrp41-like subunits (Rrp41, Rrp46 and Mtr3), the archaeal Rrp42-like subunits (Rrp45, Rrp43 and Rrp42) and the cap proteins (Rrp4, Csl4 and Rrp40).

magnesium(2+) (chemical) is a component of [this complex].
  Evidence (PMID 24189234; in vitro): The RNA exosome is an evolutionarily conserved multi-protein complex involved in the 3' degradation of a variety of RNA transcripts. In the nucleus, the exosome participates in the maturation of structured RNAs, in the surveillance of pre-mRNAs and in the decay of a variety of noncoding transcripts. In the cytoplasm, the exosome degrades mRNAs in constitutive and regulated turnover pathways. The eukaryotic exosome, however, is composed of nine different subunits that are still somewhat related in sequence to the archaeal Rrp41-like subunits (Rrp41, Rrp46 and Mtr3), the archaeal Rrp42-like subunits (Rrp45, Rrp43 and Rrp42) and the cap proteins (Rrp4, Csl4 and Rrp40).

Regulated entity: Exosome_Complex
Identifier: SIGNOR-C255
Members: magnesium(2+), EXOSC10, EXOSC9, EXOSC2, EXOSC7, EXOSC6, DIS3L, EXOSC8, EXOSC4, EXOSC5, EXOSC3, EXOSC1